a methylarsenite-[arsenite methyltransferase] (cpd48826) in ModelSEED biochemistry

formula C10H17AsN3O6R6S3, charge 1; SMILES *N[C@@H](CS[As](C)SC[C@H](N*)C(=O)O*)C(=O)O*.*[NH2+][C@@H](CS)C(=O)O*

MetaCyc Methylarsenite-Arsenite-Methyltranferase

Formed in:
- monomethylarsino-diglutathione + an [arsenite methyltransferase] <=> 2 GSH + 2 H+ + a methylarsenite-[arsenite methyltransferase] (rxn57385)
- S-Adenosyl-L-methionine + Red-Thioredoxin + an arsenite-[arsenite methyltransferase] <=> S-Adenosyl-homocysteine + Ox-Thioredoxin + a methylarsenite-[arsenite methyltransferase] (rxn58112)
Consumed in:
- S-Adenosyl-L-methionine + Red-Thioredoxin + a methylarsenite-[arsenite methyltransferase] <=> S-Adenosyl-homocysteine + Ox-Thioredoxin + a dimethylarsenite-[arsenite methyltransferase] (rxn57498)
- 2 H2O + 2 H+ + a methylarsenite-[arsenite methyltransferase] <=> Methylarsonite + an [arsenite methyltransferase] (rxn58168)